A lipid-related gene of Danio rerio (LIPID MAPS Proteome Database).

Function: Contactins mediate cell surface interactions during nervous system development. {ECO:0000250}.
Similarity: Belongs to the immunoglobulin superfamily. Contactin family. {ECO:0000305}.
Similarity: Contains 4 fibronectin type-III domains. {ECO:0000255 PROSITE-ProRule:PRU00316}.
Similarity: Contains 6 Ig-like C2-type (immunoglobulin-like) domains. {ECO:0000305}.
Subcellular Location: Cell membrane {ECO:0000250}; Lipid-anchor, GPI-anchor {ECO:0000250}.
GO process: cell adhesion (IEA)
GO component: anchored component of membrane (IEA); plasma membrane (IEA)
Domains: Fibronectin type III; Immunoglobulin I-set; Immunoglobulin subtype; Immunoglobulin subtype 2; Immunoglobulin-like domain; Immunoglobulin-like fold

The entry described above is cntn5, contactin 5 (Danio rerio).